Candidate Homo sapiens genes, from OCR of the figure and alias matching: BAK1, DND1

Caption: Immune signaling pathway of microbe-derived oligosaccharides.(A) In rice, OsCEBiP serves as the initial sensor for CTOS and then binds to OsCERK1 to form a characteristic “sandwich”-like structure. OsLYP4 and OsLYP6 can recognize peptidoglycans (PGNs) and recruit the coreceptor OsCERK1 to form a heteromeric complex. As a coreceptor, OsCERK1 plays a pivotal role in activating downstream immune responses through multiple distinct pathways. OsCERK1 can phosphorylate OsGEF1, which, in turn, activates OsRAC1. The activation of OsRAC1 triggers the production of reactive oxygen species (ROS). In addition, OsCERK1 phosphorylates the intracellular receptor-like kinase OsRLCK185 or OsRLCK176, leading to activation of downstream immune responses such as ROS bursts, MAPK activation, and Ca2+ influx. Within the cytoplasm, several proteins modulate the kinase activity of OsRLCK176. For example, OsCPK17 (calcium-dependent protein kinase 17) and OsCPK4 can regulate OsRLCK176, fine-tuning the immune response. Moreover, E3 ubiquitin ligases such as OsPUB12 are involved in regulating the protein homeostasis of RLCKs, ensuring the proper functioning and turnover of these crucial immune-related proteins.(B) In Arabidopsis thaliana, CTOS is recognized by AtLYK5 and then forms a protein complex with AtCERK1. AtCERK1, as a co-receptor, is responsible for transducing intracellular immune signals. AtCERK1 binds to and phosphorylates members of the AtRLCK VⅡ family, including AtPBL27, AtPBL19, and AtBIK1. This phosphorylation event sets in motion two distinct MAPK cascade pathways. One is the MAPKKK3/5–MKK4/5–MPK3/6 pathway, and the other is the MEKK–MKK1/2–MPK4 pathway. These MAPK cascades are essential for propagation of the immune signal and activation of various defense-related genes. AtRLCK VⅡ can phosphorylate AtRBOHD, which is a key enzyme for the production of ROS. AtCERK1 can activate Ca2+ influx by phosphorylating AtBIK1 and further phosphorylating AtCNGC2/4 (cyclic nucleotide-gated ion channels 2/4). AtPBL27 can phosphorylate the S-type anion channel protein AtSLAH3 to induce stomatal closure. AtPBL19 can be translocated from the cytoplasm to the nucleus under the conditions of immune activation. AtntPBL19 cleaved by metacaspase can phosphorylate EDS1 to further activate ETI. AtBAK1 can phosphorylate the juxtamembrane domain of AtCERK1, keeping AtCERK1 in a priming state and thus activating stronger fungal resistance. Chitin and chitosan induce plant resistance through different signaling pathways. CTOS can induce stomatal closure through AtCERK1, whereas CSOS induces guard-cell death through an as-yet-unknown receptor
Paper: Oligosaccharide elicitors in plant immunity: Molecular mechanisms and disease resistance strategies. Guangzheng Sun, et al. Plant Commun. 2025 Dec 08;6(12). PMC12744754, F1
Pathway figure: Immune signaling pathway of microbe-derived oligosaccharides
